Methionine adenosyltransferase complex variant 1
Organism: Mus musculus
Complex Portal accession: CPX-3182
Also called: MAT I complex; metk1 complex; AdoMet synthetase 1 complex; Methionine adenosyltransferase I/III; MAT-I/III
Assembly: Homotetramer

Liver specific enzyme complex which catalyses the formation of S-adenosylmethionine from L-methionine and ATP. Requires divalent cations for catalysis, and monovalent cations for activation. Plays an essential role in the preservation of the quiescent and differentiated status of the hepatocyte. MAT I is present in lower amounts than MAT III and is probably predominantly responsible for S-adenosylmethionine biosynthesis under normal conditions. At high methionine concentrations, MAT III, the predominant liver form, switches to a higher specific activity conformation (hysteretic behaviour) and rapidly eliminates methionine excess (By similarity).

Properties: Tetramers consist of two tightly bound dimers rotated 90degrees one to the other. The subunits are organised in three domains related by ternary pseudo symmetry, with the face involved in monomer/monomer interaction being essentially hydrophobic. The active site is located in a broad cavity defined by the dimer interface, residues of both subunits contributing to it, creating four active sites per tetramer, one on each side of the dimers (By similarity).

Gene Ontology: methionine adenosyltransferase activity (GO:0004478); ATP binding (GO:0005524); S-adenosylmethionine biosynthetic process (GO:0006556); methionine adenosyltransferase complex (GO:0048269)

Components:
Mat1a (S-adenosylmethionine synthase isoform type-1, UniProt Q91X83), 4 copies

EC: 2.5.1.6
Evidence: biological system reconstruction evidence based on orthology evidence used in manual assertion (ECO:0005544)
References: PMID 12163144